Organism: Escherichia coli K-12 MG1655
Source: RegulonDB 14.5
Location: 951272-954466, reverse strand
Promoter sequences: the transcription start is the capital letter

Genes in order:
1. focA (b0904): formate channel FocA
2. pflB (b0903): pyruvate formate-lyase

Transcription units:
- focA, pflB, from promoter focAp1 (sigma70), start -27 from focA, sequence agccaggcgagatatgatctatatcaatttctcatctataatgctttgttagtatctcgtCgccgacttaataaagagaga; activated by ArcA-phosphorylated, FNR, IHF, CRP-cyclic-AMP; repressed by NarL-phosphorylated; ends at a mapped terminator. Strong evidence, PMID 2651404, 31964733.
- focA, pflB, from promoter focAp2 (sigma70), start -37 from focA, sequence cgggcctataagccaggcgagatatgatctatatcaatttctcatctataatgctttgttAgtatctcgtcgccgacttaa; activated by CpxR-phosphorylated, ArcA-phosphorylated; ends at a mapped terminator. Strong evidence, PMID 2651404, 31964733.
- focA, pflB, from promoter focAp3 (sigma70), start -348 from focA, sequence taaaatcaaatagcctacgcaatgtaggcttaatgattagtctgagttatattacggggcGtttttttaatgccccgcttt; activated by FNR; repressed by NarL-phosphorylated; ends at a mapped terminator. Strong evidence, PMID 2651404, 31964733.
- pflB, from promoter pflBp1, start -25 from pflB, sequence catttacctgcgtgaaaacgaccaccattaatggttgtcgaagtacgcagtaaataaaaaAtccacttaagaaggtaggtg; repressed by Fis; ends at a mapped terminator. Strong evidence, PMID 2651404.
- pflB, from promoter pflBp2, start -87 from pflB, sequence attccggttacgatcggcaacattatcggtggtggtttgttggttgggttgacatactggGtcatttacctgcgtgaaaac; ends at a mapped terminator. Strong evidence, PMID 2651404.
- pflB, from promoter pflBp3, start -187 from pflB, sequence aatccgcgacttcgcatccccggaattttggaccgcagtcggttctgcaccggaaaatttTtctcacctgaccgtgatgaa; ends at a mapped terminator. Strong evidence, PMID 2651404.
- pflB, from promoter pflBp4, start -297 from pflB, sequence cgcagcctgatggacaaagcgttcattatggtgctgccggtcgcgatgtttgttgccagcGgttttgagcacagtatcgca; ends at a mapped terminator. Strong evidence, PMID 2651404.
- pflB, from promoter pflBp5, start -371 from pflB, sequence ttattgaggccgtctgtcttggtatcctggcaaacctgatggtatgtctggcagtatggaTgagttattctggccgcagcc; ends at a mapped terminator. Strong evidence, PMID 2651404.

Operon: focA-pflB
